PathWhiz transport with no transporter recorded (Mus musculus)

PE(18:1(11Z)/22:5(4Z,7Z,10Z,13Z,16Z)): Endoplasmic Reticulum Membrane => Mitochondrial membrane
PC(18:1(11Z)/22:5(4Z,7Z,10Z,13Z,16Z)): Endoplasmic Reticulum Membrane <=> Mitochondrial membrane
PE(18:1(11Z)/22:5(7Z,10Z,13Z,16Z,19Z)): Mitochondrial Inner Membrane => Mitochondrial membrane
PE(18:1(11Z)/22:5(7Z,10Z,13Z,16Z,19Z)): Endoplasmic Reticulum Membrane => Mitochondrial membrane
PC(18:1(11Z)/22:5(7Z,10Z,13Z,16Z,19Z)): Endoplasmic Reticulum Membrane <=> Mitochondrial membrane
PE(18:1(11Z)/22:6(4Z,7Z,10Z,13Z,16Z,19Z)): Mitochondrial Inner Membrane => Mitochondrial membrane
PE(18:1(11Z)/22:6(4Z,7Z,10Z,13Z,16Z,19Z)): Endoplasmic Reticulum Membrane => Mitochondrial membrane
PC(18:1(11Z)/22:6(4Z,7Z,10Z,13Z,16Z,19Z)): Endoplasmic Reticulum Membrane <=> Mitochondrial membrane
PE(18:1(11Z)/24:0): Mitochondrial Inner Membrane => Mitochondrial membrane
PE(18:1(11Z)/24:0): Endoplasmic Reticulum Membrane => Mitochondrial membrane
PC(18:1(11Z)/24:0): Endoplasmic Reticulum Membrane <=> Mitochondrial membrane
PE(18:1(11Z)/24:1(15Z)): Mitochondrial Inner Membrane => Mitochondrial membrane
PE(18:1(11Z)/24:1(15Z)): Endoplasmic Reticulum Membrane => Mitochondrial membrane
PC(18:1(11Z)/24:1(15Z)): Endoplasmic Reticulum Membrane <=> Mitochondrial membrane
PE(18:1(9Z)/18:1(9Z)): Mitochondrial Inner Membrane => Mitochondrial membrane
PE(18:1(9Z)/18:1(9Z)): Endoplasmic Reticulum Membrane => Mitochondrial membrane
PC(18:1(9Z)/18:1(9Z)): Endoplasmic Reticulum Membrane <=> Mitochondrial membrane
PE(18:1(9Z)/18:2(9Z,12Z)): Mitochondrial Inner Membrane => Mitochondrial membrane
PE(18:1(9Z)/18:2(9Z,12Z)): Endoplasmic Reticulum Membrane => Mitochondrial membrane
PC(18:1(9Z)/18:2(9Z,12Z)): Endoplasmic Reticulum Membrane <=> Mitochondrial membrane
PE(18:1(9Z)/18:3(6Z,9Z,12Z)): Mitochondrial Inner Membrane => Mitochondrial membrane
PE(18:1(9Z)/18:3(6Z,9Z,12Z)): Endoplasmic Reticulum Membrane => Mitochondrial membrane
PC(18:1(9Z)/18:3(6Z,9Z,12Z)): Endoplasmic Reticulum Membrane <=> Mitochondrial membrane
PE(18:1(9Z)/18:3(9Z,12Z,15Z)): Mitochondrial Inner Membrane => Mitochondrial membrane
PE(18:1(9Z)/18:3(9Z,12Z,15Z)): Endoplasmic Reticulum Membrane => Mitochondrial membrane
PC(18:1(9Z)/18:3(9Z,12Z,15Z)): Endoplasmic Reticulum Membrane <=> Mitochondrial membrane
PE(18:1(9Z)/18:4(6Z,9Z,12Z,15Z)): Mitochondrial Inner Membrane => Mitochondrial membrane
PE(18:1(9Z)/18:4(6Z,9Z,12Z,15Z)): Endoplasmic Reticulum Membrane => Mitochondrial membrane
PC(18:1(9Z)/18:4(6Z,9Z,12Z,15Z)): Endoplasmic Reticulum Membrane <=> Mitochondrial membrane
PE(18:1(9Z)/20:0): Mitochondrial Inner Membrane => Mitochondrial membrane
PE(18:1(9Z)/20:0): Endoplasmic Reticulum Membrane => Mitochondrial membrane
PC(18:1(9Z)/20:0): Endoplasmic Reticulum Membrane <=> Mitochondrial membrane
PE(18:1(9Z)/20:1(11Z)): Mitochondrial Inner Membrane => Mitochondrial membrane
PE(18:1(9Z)/20:1(11Z)): Endoplasmic Reticulum Membrane => Mitochondrial membrane
PC(18:1(9Z)/20:1(11Z)): Endoplasmic Reticulum Membrane <=> Mitochondrial membrane
PE(18:1(9Z)/20:2(11Z,14Z)): Mitochondrial Inner Membrane => Mitochondrial membrane
PE(18:1(9Z)/20:2(11Z,14Z)): Endoplasmic Reticulum Membrane => Mitochondrial membrane
PC(18:1(9Z)/20:2(11Z,14Z)): Endoplasmic Reticulum Membrane <=> Mitochondrial membrane
PE(18:1(9Z)/20:3(5Z,8Z,11Z)): Mitochondrial Inner Membrane => Mitochondrial membrane
PE(18:1(9Z)/20:3(5Z,8Z,11Z)): Endoplasmic Reticulum Membrane => Mitochondrial membrane
PC(18:1(9Z)/20:3(5Z,8Z,11Z)): Endoplasmic Reticulum Membrane <=> Mitochondrial membrane
PE(18:1(9Z)/20:3(8Z,11Z,14Z)): Mitochondrial Inner Membrane => Mitochondrial membrane
PE(18:1(9Z)/20:3(8Z,11Z,14Z)): Endoplasmic Reticulum Membrane => Mitochondrial membrane
PC(18:1(9Z)/20:3(8Z,11Z,14Z)): Endoplasmic Reticulum Membrane <=> Mitochondrial membrane
PE(18:1(9Z)/20:4(5Z,8Z,11Z,14Z)): Mitochondrial Inner Membrane => Mitochondrial membrane
PE(18:1(9Z)/20:4(5Z,8Z,11Z,14Z)): Endoplasmic Reticulum Membrane => Mitochondrial membrane
PC(18:1(9Z)/20:4(5Z,8Z,11Z,14Z)): Endoplasmic Reticulum Membrane <=> Mitochondrial membrane
PE(18:1(9Z)/20:4(8Z,11Z,14Z,17Z)): Mitochondrial Inner Membrane => Mitochondrial membrane
PE(18:1(9Z)/20:4(8Z,11Z,14Z,17Z)): Endoplasmic Reticulum Membrane => Mitochondrial membrane
PC(18:1(9Z)/20:4(8Z,11Z,14Z,17Z)): Endoplasmic Reticulum Membrane <=> Mitochondrial membrane
PE(18:1(9Z)/20:5(5Z,8Z,11Z,14Z,17Z)): Mitochondrial Inner Membrane => Mitochondrial membrane
PE(18:1(9Z)/20:5(5Z,8Z,11Z,14Z,17Z)): Endoplasmic Reticulum Membrane => Mitochondrial membrane
PC(18:1(9Z)/20:5(5Z,8Z,11Z,14Z,17Z)): Endoplasmic Reticulum Membrane <=> Mitochondrial membrane
PE(18:1(9Z)/22:0): Mitochondrial Inner Membrane => Mitochondrial membrane
PE(18:1(9Z)/22:0): Endoplasmic Reticulum Membrane => Mitochondrial membrane
PC(18:1(9Z)/22:0): Endoplasmic Reticulum Membrane <=> Mitochondrial membrane
PE(18:1(9Z)/22:1(13Z)): Mitochondrial Inner Membrane => Mitochondrial membrane
PE(18:1(9Z)/22:1(13Z)): Endoplasmic Reticulum Membrane => Mitochondrial membrane
PC(18:1(9Z)/22:1(13Z)): Endoplasmic Reticulum Membrane <=> Mitochondrial membrane
PE(18:1(9Z)/22:2(13Z,16Z)): Mitochondrial Inner Membrane => Mitochondrial membrane
PE(18:1(9Z)/22:2(13Z,16Z)): Endoplasmic Reticulum Membrane => Mitochondrial membrane
PC(18:1(9Z)/22:2(13Z,16Z)): Endoplasmic Reticulum Membrane <=> Mitochondrial membrane
PE(18:1(9Z)/22:4(7Z,10Z,13Z,16Z)): Mitochondrial Inner Membrane => Mitochondrial membrane
PE(18:1(9Z)/22:4(7Z,10Z,13Z,16Z)): Endoplasmic Reticulum Membrane => Mitochondrial membrane
PC(18:1(9Z)/22:4(7Z,10Z,13Z,16Z)): Endoplasmic Reticulum Membrane <=> Mitochondrial membrane
PE(18:1(9Z)/22:5(4Z,7Z,10Z,13Z,16Z)): Mitochondrial Inner Membrane => Mitochondrial membrane
PE(18:1(9Z)/22:5(4Z,7Z,10Z,13Z,16Z)): Endoplasmic Reticulum Membrane => Mitochondrial membrane
PC(18:1(9Z)/22:5(4Z,7Z,10Z,13Z,16Z)): Endoplasmic Reticulum Membrane <=> Mitochondrial membrane
PE(18:1(9Z)/22:5(7Z,10Z,13Z,16Z,19Z)): Mitochondrial Inner Membrane => Mitochondrial membrane
PE(18:1(9Z)/22:5(7Z,10Z,13Z,16Z,19Z)): Endoplasmic Reticulum Membrane => Mitochondrial membrane
PC(18:1(9Z)/22:5(7Z,10Z,13Z,16Z,19Z)): Endoplasmic Reticulum Membrane <=> Mitochondrial membrane
PE(18:1(9Z)/22:6(4Z,7Z,10Z,13Z,16Z,19Z)): Mitochondrial Inner Membrane => Mitochondrial membrane
PE(18:1(9Z)/22:6(4Z,7Z,10Z,13Z,16Z,19Z)): Endoplasmic Reticulum Membrane => Mitochondrial membrane
PC(18:1(9Z)/22:6(4Z,7Z,10Z,13Z,16Z,19Z)): Endoplasmic Reticulum Membrane <=> Mitochondrial membrane
PE(18:1(9Z)/24:0): Mitochondrial Inner Membrane => Mitochondrial membrane
PE(18:1(9Z)/24:0): Endoplasmic Reticulum Membrane => Mitochondrial membrane
PC(18:1(9Z)/24:0): Endoplasmic Reticulum Membrane <=> Mitochondrial membrane
PE(18:1(9Z)/24:1(15Z)): Mitochondrial Inner Membrane => Mitochondrial membrane
PE(18:1(9Z)/24:1(15Z)): Endoplasmic Reticulum Membrane => Mitochondrial membrane
PC(18:1(9Z)/24:1(15Z)): Endoplasmic Reticulum Membrane <=> Mitochondrial membrane
PE(18:2(9Z,12Z)/18:2(9Z,12Z)): Mitochondrial Inner Membrane => Mitochondrial membrane
PE(18:2(9Z,12Z)/18:2(9Z,12Z)): Endoplasmic Reticulum Membrane => Mitochondrial membrane
PC(18:2(9Z,12Z)/18:2(9Z,12Z)): Endoplasmic Reticulum Membrane <=> Mitochondrial membrane
PE(18:2(9Z,12Z)/18:3(6Z,9Z,12Z)): Mitochondrial Inner Membrane => Mitochondrial membrane
PE(18:2(9Z,12Z)/18:3(6Z,9Z,12Z)): Endoplasmic Reticulum Membrane => Mitochondrial membrane
PC(18:2(9Z,12Z)/18:3(6Z,9Z,12Z)): Endoplasmic Reticulum Membrane <=> Mitochondrial membrane
PE(18:2(9Z,12Z)/18:3(9Z,12Z,15Z)): Mitochondrial Inner Membrane => Mitochondrial membrane
PE(18:2(9Z,12Z)/18:3(9Z,12Z,15Z)): Endoplasmic Reticulum Membrane => Mitochondrial membrane
PC(18:2(9Z,12Z)/18:3(9Z,12Z,15Z)): Endoplasmic Reticulum Membrane <=> Mitochondrial membrane
PE(18:2(9Z,12Z)/18:4(6Z,9Z,12Z,15Z)): Mitochondrial Inner Membrane => Mitochondrial membrane
PE(18:2(9Z,12Z)/18:4(6Z,9Z,12Z,15Z)): Endoplasmic Reticulum Membrane => Mitochondrial membrane
PC(18:2(9Z,12Z)/18:4(6Z,9Z,12Z,15Z)): Endoplasmic Reticulum Membrane <=> Mitochondrial membrane
PE(18:2(9Z,12Z)/20:0): Mitochondrial Inner Membrane => Mitochondrial membrane
PE(18:2(9Z,12Z)/20:0): Endoplasmic Reticulum Membrane => Mitochondrial membrane
PC(18:2(9Z,12Z)/20:0): Endoplasmic Reticulum Membrane <=> Mitochondrial membrane
PE(18:2(9Z,12Z)/20:1(11Z)): Mitochondrial Inner Membrane => Mitochondrial membrane
PE(18:2(9Z,12Z)/20:1(11Z)): Endoplasmic Reticulum Membrane => Mitochondrial membrane
PC(18:2(9Z,12Z)/20:1(11Z)): Endoplasmic Reticulum Membrane <=> Mitochondrial membrane
PE(18:2(9Z,12Z)/20:2(11Z,14Z)): Mitochondrial Inner Membrane => Mitochondrial membrane
PE(18:2(9Z,12Z)/20:2(11Z,14Z)): Endoplasmic Reticulum Membrane => Mitochondrial membrane
PC(18:2(9Z,12Z)/20:2(11Z,14Z)): Endoplasmic Reticulum Membrane <=> Mitochondrial membrane
PE(18:2(9Z,12Z)/20:3(5Z,8Z,11Z)): Mitochondrial Inner Membrane => Mitochondrial membrane